MNXR122529: RXN-8875.c

Reaction: UDP + gamma-solanine + H(+) = UDP-alpha-D-galactose + solanidine
Mass and charge balanced.
Compounds:
- UDP (MNXM1102128; chebi:58223), C9H11N2O12P2, charge -3, SMILES O=C1C=CN([C@@H]2O[C@H](COP(=O)([O-])OP(=O)([O-])[O-])[C@@H](O)[C@H]2O)C(=O)N1
- gamma-solanine (MNXM13303; metacycM:CPD-9213), C33H54NO6, charge 1, SMILES C[C@H]1CC[C@@H]2[C@@H](C)[C@H]3[C@H](C[C@H]4[C@@H]5CC=C6C[C@@H](O[C@@H]7O[C@H](CO)[C@H](O)[C@H](O)[C@H]7O)CC[C@]6(C)[C@H]5CC[C@]34C)[NH+]2C1
- H(+) (MNXM1; mnx:PROTON), H, charge 1, SMILES [H+]
- UDP-alpha-D-galactose (MNXM1104754; chebi:66914), C15H22N2O17P2, charge -2, SMILES O=C1C=CN([C@@H]2O[C@H](COP(=O)([O-])OP(=O)([O-])O[C@H]3O[C@H](CO)[C@H](O)[C@H](O)[C@H]3O)[C@@H](O)[C@H]2O)C(=O)N1
- solanidine (MNXM7774; chebi:166996), C27H44NO, charge 1, SMILES C[C@H]1CC[C@@H]2[C@@H](C)[C@H]3[C@H](C[C@H]4[C@@H]5CC=C6C[C@@H](O)CC[C@]6(C)[C@H]5CC[C@]34C)[NH+]2C1
EC numbers: 2.4.1; 2.4.1.-

The same reaction in each source database:
- MetaCyc RXN-8875: UDP-alpha-D-galactose + solanidine => H+ + gamma-solanine + UDP
- ModelSEED rxn25204 (RXN-8875.c): UDP-galactose + Solanidine = UDP + beta-D-Galactopyranoside, (3beta)-solanid-5-en-3-yl
- ModelSEED rxn47992: Solanidine + UDP-D-galactopyranose = UDP + beta-D-Galactopyranoside, (3beta)-solanid-5-en-3-yl
